EC 2.5.1.53: uracilylalanine synthase (BRENDA)
Reaction: O-acetyl-L-serine + Uracil = 3-(uracil-1-yl)-L-alanine + acetate
Class: Transferases > Transferring alkyl or aryl groups, other than methyl groups > Transferring alkyl or aryl groups, other than methyl groups (only sub-subclass identified to date)
Synonyms: EC 4.2.99.16, isowillardiine synthase, O3-acetyl-L-serine acetate-lyase, synthase, uracilylalanine, willardiine synthase
MetaCyc pathways: willardiine and isowillardiine biosynthesis

Murakoshi, I.; Ikegami, F.; Ookawa, N.; Ariki, T.; Haginawa, J.; Kuo, Y.H.; Lambein, F. Biosynthesis of the uraclylalanine willdardiine and isowillardiine in higher plants (1978), Phytochemistry, 17, 1571-1576.
Organisms: Albizia julibrissin, Fagus crenata, Lathyrus odoratus, Leucaena leucocephala, no activity in Citrullus vulgaris, no activity in Fagus japonica, no activity in Lupinus luteus, Pisum sativum
Substrates and products: 2 O3-acetyl-L-serine + 2 uracil -> 3-(uracil-1-yl)-L-alanine + 3-(uracil-3-yl)-L-alanine + 2 acetate (product: i.e. willardiine and isowillardiine) [Albizia julibrissin, Leucaena leucocephala, Lathyrus odoratus, Fagus crenata]; 2 O3-acetyl-L-serine + 2 uracil -> 3-(uracil-1-yl)-L-alanine + 3-(uracil-3-yl)-L-alanine + 2 acetate (concentration of uracil at around 13 mM and 35 mM is sufficient to give maximal rates of willardiine and isowillardiine synthesis; product: i.e. willardiine and isowillardiine) [Pisum sativum]
Cofactors: pyridoxal 5'-phosphate [Albizia julibrissin, Leucaena leucocephala, Lathyrus odoratus, Fagus crenata]; pyridoxal 5'-phosphate (increases activity) [Pisum sativum]
Inhibitors (-): hydroxylamine (100 mM, complete) [Albizia julibrissin, Fagus crenata, Lathyrus odoratus, Leucaena leucocephala, Pisum sativum]; KCN (100 mM, complete) [Albizia julibrissin, Fagus crenata, Lathyrus odoratus, Leucaena leucocephala, Pisum sativum]; pyridoxal 5'-phosphate (activation at 0.06 mg/ml) [Albizia julibrissin, Fagus crenata, Lathyrus odoratus, Leucaena leucocephala]; pyridoxal 5'-phosphate (0.25 mg/ml, 12% inhibition of willardine synthase and 4% inhibition of isowillardine synthase; activation at 0.06 mg/ml) [Pisum sativum]; Uracil [Pisum sativum]
KM: 3.3 mM for Uracil (synthesis of isowillardiine) [Pisum sativum]; 10 mM for Uracil (willardiine synthesis) [Pisum sativum]
Source tissue: seedling [Albizia julibrissin, Leucaena leucocephala, Lathyrus odoratus, Fagus crenata]; seedling (activity increases during 3-8 days growth. No activity in extracts of 1-day-old seedlings) [Pisum sativum]
pH optimum: 7.8-7.9 [Albizia julibrissin, Pisum sativum, Leucaena leucocephala, Lathyrus odoratus, Fagus crenata]
pH range: 7.5-8.2 (about half-maximal activity at pH 7.5 and 8.2) [Pisum sativum]

Ahmmad, M.A.S.; Maskall, C.S.; Brown, E.G. Partial purification and properties of willardiine and isowillardiine synthase activity from Pisum sativum (1984), Phytochemistry, 23, 265-270.
Organisms: Pisum sativum
Protein: pea, cv. Meteor
Natural substrates and products: 2 O3-acetyl-L-serine + 2 uracil -> 3-(uracil-1-yl)-L-alanine + 3-(uracil-3-yl)-L-alanine + 2 acetate (involved in biosynthesis of heterocyclic beta-substituted alanines)
Substrates and products: 2 O3-acetyl-L-serine + 2 uracil -> 3-(uracil-1-yl)-L-alanine + 3-(uracil-3-yl)-L-alanine + 2 acetate (highly specific)
Cofactors: pyridoxal 5'-phosphate
Inhibitors (-): (2,4-Dihydroxypyrimidin-1-yl)-L-alanine (i.e. willardiine or 3-(uracil-1-yl)-L-alanine, 30 mM, 84% inhibition of willardiine synthesis and 96% inhibition of isowillardiine synthesis); (2,4-Dihydroxypyrimidin-3-yl)-L-alanine (i.e. isowillardiine or 3-(uracil-3-yl)-L-alanine, 30 mM produces 75% inhibition of willardiine synthesis and 93% inhibition of synthesis of isowillardiine); PCMB (0.001 mM, about 90% inhibition); pyridoxal 5'-phosphate (above 0.1 mM); Tris-HCl buffer; Uracil (substrate inhibition above 35 mM)
KM: 3.3 mM for Uracil (synthesis of isowillardiine); 10 mM for Uracil (willardiine synthesis)
Source tissue: seedling
Molecular weight: 50000 Da (gel filtration)
pH optimum: 7.8-7.9 (O-acetylserine undergoes rapid O-acetyl-/N-acetyl shift above pH 8)
Temperature optimum: 30 °C
Thermal stability: 40-50 °C (2 min, slow decrease of activity); 50-60 °C (2 min, rapid decrease of activity); 70 °C (2 min, all activity ceased)
Storage: 4°C, partially purified enzyme preparation, 30% loss of activity within 24 h, complete inactivation after 48 h; liquid N2, crude enzyme preparation, in 3 M ammonium sulfate, 30% loss of activity within 8 weeks, beyond 8 weeks rapid decline of activity
Purification: partial